MNXR148864: R04644

Reaction: UDP (MNXM1102128) + Ceramidepentasaccharide (MNXM5665) = a beta-D-Gal-(1->3)-beta-D-GlcNAc-(1->3)-beta-D-Gal-(1->4)-beta-D-Glc-(1<->1')-Cer(d18:1(4E)) (MNXM1103929) + UDP-alpha-D-galactose (MNXM1104754)
Not balanced or not checked.

The same reaction in each source database:
- KEGG R04644: 1,3-beta-D-Galactosyl-N-acetyl-D-glucosaminyl-1,3-beta-D-galactosyl-1,4-D-glucosylceramide + UDP-alpha-D-galactose <=> Ceramidepentasaccharide + UDP
- ModelSEED rxn06754 (R04644): UDP-galactose + Lc4Cer = UDP + Ceramidepentasaccharide
